Kinetic measurements of one enzymatic reaction
Lactococcus lactis subsp. cremoris: membrane alanyl aminopeptidase (EC 3.4.11.2), pepN (P0C2T8). Source: A study of the substrate specificity of aminopeptidase N from Lactococcus lactis subsp. cremoris Wg2 (PMID 8579823).
  - forward direction; recombinant; pH 7.2, 36 °C; Km(Lys-Phe) 0.00125 M, concentration(unknown compound) 6.667e-09 katal l^-1, concentration(Lys-Phe) 0 to 0.001 M

Reaction: H2O + Lys-Phe <-> Phenylalanine + Lysine (SABIO-RK)